Koduru2022 - Lactobacillus plantarum JDM1 (BioModels MODEL2210190007): Vitamin compounds metabolism
Organism: Lactiplantibacillus plantarum JDM1
109 reactions and 89 genes.

reaction | equation | compartment | EC | gene rule | PMID
ADCS: 4-amino-4-deoxychorismate synthase | Chorismate + L-Glutamine => 4-amino-4-deoxychorismate + L-Glutamate | cytosol | 2.6.1.85 | COBRAProtein55 [JDM1_RS00395] or COBRAProtein56 [JDM1_RS00570] | -
ADCL: 4-aminobenzoate synthase | 4-amino-4-deoxychorismate => 4-Aminobenzoate + H+ + Pyruvate | cytosol | 4.1.3.38 | COBRAProtein54 [JDM1_RS06600] | -
DHPS3: dihydropteroate synthase | 2-Amino-4-hydroxy-6-hydroxymethyl-7,8-dihydropteridine diphosphate + 4-Aminobenzoate => Dihydropteroate + Diphosphate | cytosol | 2.5.1.15 | COBRAProtein230 [JDM1_RS13285] | -
DHFS: dihydrofolate synthase | ATP + Dihydropteroate + L-Glutamate => ADP + 7,8-Dihydrofolate + H+ + Phosphate | cytosol | 6.3.2.12 | COBRAProtein223 [JDM1_RS13295] or COBRAProtein222 [JDM1_RS09785] | -
DHFR: dihydrofolate reductase | 7,8-Dihydrofolate + H+ + NADPH <=> NADP+ + 5,6,7,8-Tetrahydrofolate | cytosol | 1.5.1.3 | COBRAProtein221 [JDM1_RS07865] | -
AICART: phosphoribosylaminoimidazolecarboxamide formyltransferase | 10-Formyltetrahydrofolate + 5-Amino-1-(5-Phospho-D-ribosyl)imidazole-4-carboxamide <=> 5-Formamido-1-(5-phospho-D-ribosyl)imidazole-4-carboxamide + 5,6,7,8-Tetrahydrofolate | cytosol | 2.1.2.3 | COBRAProtein80 [JDM1_RS10955] | -
FTHFL: formate-tetrahydrofolate ligase | ATP + Formate + 5,6,7,8-Tetrahydrofolate => 10-Formyltetrahydrofolate + ADP + Phosphate | cytosol | 6.3.4.3 | COBRAProtein259 [JDM1_RS07505] | -
FMETTRS: Methionyl tRNA formyltransferase | 10-Formyltetrahydrofolate + L-Methionyl-tRNA (Met) => N-Formylmethionyl-tRNA + 5,6,7,8-Tetrahydrofolate | cytosol | 2.1.2.9 | COBRAProtein271 [JDM1_RS06845] | -
GARFT: phosphoribosylglycinamide formyltransferase | 10-Formyltetrahydrofolate + N1-(5-Phospho-D-ribosyl)glycinamide <=> N2-Formyl-N1-(5-phospho-D-ribosyl)glycinamide + H+ + 5,6,7,8-Tetrahydrofolate | cytosol | 2.1.2.2 | COBRAProtein307 [JDM1_RS10960] | -
GHMT: glycine hydroxymethyltransferase | L-Serine + 5,6,7,8-Tetrahydrofolate <=> Glycine + H2O + 5,10-Methylenetetrahydrofolate | cytosol | 2.1.2.1 | COBRAProtein313 [JDM1_RS10010] | -
GLYS: glycine synthase | Glycine + NAD+ + 5,6,7,8-Tetrahydrofolate <=> CO2 + 5,10-Methylenetetrahydrofolate + NADH + Ammonium | cytosol | 2.1.2.10 | COBRAProtein41 [JDM1_RS08975] | -
METFR: methylenetetrahydrofolate reductase (NADPH2) | 5-Methyltetrahydrofolate + NADP+ <=> 2 H+ + 5,10-Methylenetetrahydrofolate + NADPH | cytosol | 1.5.1.20 | - | -
MTHFD: methylenetetrahydrofolate dehydrogenase (NADP) | 5,10-Methylenetetrahydrofolate + NADP+ <=> 5,10-Methenyltetrahydrofolate + NADPH | cytosol | 1.5.1.5 | COBRAProtein473 [JDM1_RS06765] | -
MTHFC: methenyltetrahydrofolate cyclohydrolase | H2O + 5,10-Methenyltetrahydrofolate <=> 10-Formyltetrahydrofolate + H+ | cytosol | 3.5.4.9 | COBRAProtein473 [JDM1_RS06765] | -
FOMETR: S Aminomethyldihydrolipoylprotein 6S tetrahydrofolate aminomethyltransferase (ammonia forming) | H2O + 5,10-Methenyltetrahydrofolate <=> 5-Formyltetrahydrofolate + H+ | cytosol | 2.1.2.10 | COBRAProtein307 [JDM1_RS10960] | -
GARFT2: Phosphoribosylglycinamide formyltransferase | N1-(5-Phospho-D-ribosyl)glycinamide + H2O + 5,10-Methenyltetrahydrofolate => N2-Formyl-N1-(5-phospho-D-ribosyl)glycinamide + 2 H+ + 5,6,7,8-Tetrahydrofolate | cytosol | 2.1.2.2 | COBRAProtein307 [JDM1_RS10960] | -
THFGLUS: Tetrahydrofolate:L-glutamate gamma-ligase (ADP-forming) | ATP + L-Glutamate + 5,6,7,8-Tetrahydrofolate <=> ADP + H+ + Phosphate + Tetrahydrofolyl-[Glu](2) | cytosol | 6.3.2.17 | COBRAProtein223 [JDM1_RS13295] or COBRAProtein222 [JDM1_RS09785] | -
GluForTx: 5 Formiminotetrahydrofolate L glutamate N formiminotransferase | N-Formimidoyl-L-glutamate + H+ + 5,6,7,8-Tetrahydrofolate => 5-Formiminotetrahydrofolate + L-Glutamate | cytosol | 2.1.2.5 | COBRAProtein271 [JDM1_RS06845] | -
OHPBAT: phosphoserine transaminase | L-Glutamate + 2-Oxo-3-hydroxy-4-phosphobutanoate <=> 2-Oxoglutarate + O Phospho 4 hydroxy L threonine | cytosol | 2.6.1.52 | COBRAProtein623 [JDM1_RS00925] | -
PDX5PS: pyridoxine 5'-phosphate synthase | 1-deoxy-D-xylulose 5-phosphate + NAD+ + O Phospho 4 hydroxy L threonine => CO2 + 2 H2O + H+ + NADH + Pyridoxine 5'-phosphate + Phosphate | cytosol | 2.6.99.2 | - | -
PYDXNK: ATP:pyridoxine 5'-phosphotransferase | ATP + Pyridoxine <=> ADP + H+ + Pyridoxine 5'-phosphate | cytosol | 2.7.1.35 | COBRAProtein398 [JDM1_RS02340] | -
MOHMT: 3-methyl-2-oxobutanoate hydroxymethyltransferase | 3-Methyl-2-oxobutanoate + H2O + 5,10-Methylenetetrahydrofolate <=> 2-Dehydropantoate + 5,6,7,8-Tetrahydrofolate | cytosol | 2.1.2.11 | COBRAProtein80 [JDM1_RS10955] | -
DPR: 2-dehydropantoate 2-reductase | 2-Dehydropantoate + H+ + NADPH => NADP+ + (R)-Pantoate | cytosol | 1.1.1.169 | COBRAProtein239 [JDM1_RS10275] or COBRAProtein240 [JDM1_RS11255] | -
DHPFL: 2 dehydropantoate formaldehyde lyase 3 methyl 2 oxobutanoate forming | 2-Dehydropantoate <=> 3-Methyl-2-oxobutanoate + Formaldehyde | cytosol | 4.1.2.12 | COBRAProtein80 [JDM1_RS10955] | -
GLYS2: glycine synthase | Glycine + NAD+ + thglu3 <=> CO2 + mlthglu3 + NADH + Ammonium | cytosol | 2.1.2.10 | COBRAProtein41 [JDM1_RS08975] | -
MEFPGDH: methylenefolylpolyglutamate dehydrogenase (NAD) | mlthglu3 + NADP+ => methglu3 + NADPH | cytosol | 1.5.1.5 | COBRAProtein473 [JDM1_RS06765] | -
MFPGC: methenylfolylpolyglutamate cyclohydrolase | H2O + methglu3 <=> 10fthglu3 + H+ | cytosol | 3.5.4.9 | COBRAProtein473 [JDM1_RS06765] | -
GHMT2: glycine hydroxymethyltransferase | L-Serine + thglu3 <=> Glycine + H2O + mlthglu3 | cytosol | 2.1.2.1 | COBRAProtein313 [JDM1_RS10010] | -
THZPSN2: thiazole phosphate synthesis | MPT synthase sulfurylated small subunit (MoaD-SH) + 1-deoxy-D-xylulose 5-phosphate + Glycine + NADP+ => 4-Methyl-5-(2-phosphoethyl)-thiazole + MPT synthase small subunit MoaD + CO2 + 2 H2O + 2 H+ + NADPH | cytosol | - | COBRAProtein491 [JDM1_RS06250] | -
TMPPP: thiamine-phosphate diphosphorylase | 2-Methyl-4-amino-5-hydroxymethylpyrimidine diphosphate + 4-Methyl-5-(2-phosphoethyl)-thiazole + H+ => Diphosphate + Thiamin monophosphate | cytosol | 2.5.1.3 | COBRAProtein709 [JDM1_RS00560] | -
TMPKr: thiamine-phosphate kinase | ATP + Thiamin monophosphate <=> ADP + Thiamine diphosphate | cytosol | 2.7.4.16 | - | -
TDP: Thiamin diphosphate phosphohydrolase | H2O + Thiamine diphosphate => H+ + Phosphate + Thiamin monophosphate | cytosol | 3.6.1.15 | COBRAProtein820 [JDM1_RS13860] or COBRAProtein819 [JDM1_RS05355] | -
FOLR2: dihydrofolate reductase | 7,8-Dihydrofolate + NADP+ <=> Folate + NADPH | cytosol | 1.5.1.3 | COBRAProtein221 [JDM1_RS07865] or COBRAProtein275 [JDM1_RS11420] | -
ACLS: acetolactate synthase (Also catalyzes ACHBS) | H+ + 2 Pyruvate => (S)-2-Acetolactate + CO2 | cytosol | 4.1.3.18 | COBRAProtein34 [JDM1_RS04145] | -
DXPS: 1-deoxy-D-xylulose 5-phosphate synthase | Glyceraldehyde 3-phosphate + H+ + Pyruvate => CO2 + 1-deoxy-D-xylulose 5-phosphate | cytosol | 2.2.1.7 | COBRAProtein247 [JDM1_RS10555] | -
AHMMPS: 4-amino-5-hydroxymethyl-2-methylpyrimidine synthetase | 5-amino-1-(5-phospho-D-ribosyl)imidazole + H2O => 4-Amino-5-hydroxymethyl-2-methylpyrimidine + Glycolaldehyde + 0.5 O2 + Phosphate | cytosol | - | COBRAProtein79 [JDM1_RS13995] or COBRAProtein77 [JDM1_RS04410] or COBRAProtein78 [JDM1_RS11845] | -
HMPK1: hydroxymethylpyrimidine kinase (ATP) | 4-Amino-5-hydroxymethyl-2-methylpyrimidine + ATP => 4-Amino-2-methyl-5-phosphomethylpyrimidine + ADP + H+ | cytosol | 2.7.1.49 | COBRAProtein836 [JDM1_RS00555] | -
PMPK: phosphomethylpyrimidine kinase | 4-Amino-2-methyl-5-phosphomethylpyrimidine + ATP => 2-Methyl-4-amino-5-hydroxymethylpyrimidine diphosphate + ADP | cytosol | 2.7.4.7 | COBRAProtein836 [JDM1_RS00555] | -
BTS5: Biotin synthase | S-Adenosyl-L-methionine + Dethiobiotin + Reduced ferredoxin + [2Fe-2S] iron-sulfur cluster => Biotin + 5'-Deoxyadenosine + Oxidized ferredoxin + H+ + L-Methionine + [2Fe-1S] desulfurated iron-sulfur cluster | cytosol | 2.8.1.6 | COBRAProtein135 [JDM1_RS11830] and COBRAProtein134 [JDM1_RS11825] | -
BACCL: biotin-[acetyl-CoA-carboxylase] ligase | ATP + Biotin + H+ => Biotinyl 5 AMP + Diphosphate | cytosol | 6.3.4.15 | COBRAProtein131 [JDM1_RS01470] | -
BACLIG: Biotinyl-5'-AMP:apo-[carboxylase] ligase (AMP-forming) | Apo carboxylase + Biotinyl 5 AMP <=> AMP + Holo-carboxylase | cytosol | 6.3.4.15 | COBRAProtein131 [JDM1_RS01470] | -
BTND1: N6 D Biotinyl L lysine amidohydrolase | Biocyt c + H2O <=> Biotin + L-Lysine | cytosol | 3.5.1.12 | COBRAProtein671 [JDM1_RS08090] | -
DB4PS: 3,4-Dihydroxy-2-butanone-4-phosphate | D-Ribulose 5-phosphate => 3,4-dihydroxy-2-butanone 4-phosphate + Formate + H+ | cytosol | 4.1.99.12 | COBRAProtein211 [JDM1_RS06075] | -
RBFSa: riboflavin synthase | 4-(1-D-Ribitylamino)-5-aminouracil + 3,4-dihydroxy-2-butanone 4-phosphate => 6,7-Dimethyl-8-(1-D-ribityl)lumazine + 2 H2O + Phosphate | cytosol | 2.5.1.9 | COBRAProtein647 [JDM1_RS06080] | -
RBFSb: riboflavin synthase | 2 6,7-Dimethyl-8-(1-D-ribityl)lumazine => 4-(1-D-Ribitylamino)-5-aminouracil + Riboflavin | cytosol | 2.5.1.9 | COBRAProtein648 [JDM1_RS06070] | -
FLVR: flavin reductase | H+ + NADPH + Riboflavin => NADP+ + Reduced riboflavin | cytosol | 1.5.1.30 | COBRAProtein268 [JDM1_RS13080] or COBRAProtein267 [JDM1_RS11010] or COBRAProtein266 [JDM1_RS11005] or COBRAProtein265 [JDM1_RS06020] or COBRAProtein264 [JDM1_RS04000] or COBRAProtein263 [JDM1_RS03465] or COBRAProtein262 [JDM1_RS01100] or COBRAProtein261 [JDM1_RS00610] | -
RBFK: riboflavin kinase | ATP + Riboflavin => ADP + flavin mononucleotide + H+ | cytosol | 2.7.1.26 | COBRAProtein272 [JDM1_RS03550] or COBRAProtein273 [JDM1_RS08455] | -
FMNAT: FMN adenylyltransferase | ATP + flavin mononucleotide + H+ => FAD + Diphosphate | cytosol | 2.7.7.2 | COBRAProtein273 [JDM1_RS08455] or COBRAProtein272 [JDM1_RS03550] | -
FMNRx: FMN reductase | flavin mononucleotide + H+ + NADH => Reduced FMN + NAD+ | cytosol | 1.5.1.42 | COBRAProtein274 [JDM1_RS00675] | -
NFOR: NADH:flavin oxidoreductase | Reduced FMN + NAD+ <=> flavin mononucleotide + 2 H+ + NADH | cytosol | 1.5.1.42 | COBRAProtein274 [JDM1_RS00675] | -
FMNRy: FMN reductase (NADPH) | flavin mononucleotide + H+ + NADPH => Reduced FMN + NADP+ | cytosol | 1.5.1.38 | COBRAProtein268 [JDM1_RS13080] or COBRAProtein267 [JDM1_RS11010] or COBRAProtein266 [JDM1_RS11005] or COBRAProtein265 [JDM1_RS06020] or COBRAProtein264 [JDM1_RS04000] or COBRAProtein262 [JDM1_RS01100] or COBRAProtein261 [JDM1_RS00610] | -
FLVRx: flavin reductase | H+ + NADH + Riboflavin => NAD+ + Reduced riboflavin | cytosol | 1.5.1.30 | COBRAProtein825 [JDM1_RS09205] | -
FFPGL: formate-folylpolyglutamate ligase | ATP + Formate + thglu3 => 10fthglu3 + ADP + Phosphate | cytosol | 6.3.4.3 | COBRAProtein259 [JDM1_RS07505] | -
FAPNTPDH: formamidopyrimidine nucleoside triphosphate amidohydrolase | Formamidopyrimidine nucleoside triphosphate + H2O <=> Formate + 2 H+ + Triaminopyrimidine triphosphate | cytosol | 3.5.4.16 | COBRAProtein57 [JDM1_RS13425] | -
GDH: 2 5 Diaminopyrimidine nucleoside triphosphate mutase | Triaminopyrimidine triphosphate <=> 2,5-Diamino-6-(5-triphosphoryl-3,4-trihydroxy-2-oxopentyl)- amino-4-oxopyrimidine | cytosol | 1.4.1.2 | COBRAProtein57 [JDM1_RS13425] | -
AHDHPT: 2 Amino 4 hydroxy 6 erythro 1 2 3 trihydroxypropyl dihydropteridine triphosphate hydrolase | 2,5-Diamino-6-(5-triphosphoryl-3,4-trihydroxy-2-oxopentyl)- amino-4-oxopyrimidine => 2-Amino-4-hydroxy-6-(erythro-1,2,3-trihydroxypropyl)dihydropteridine triphosphate + H2O | cytosol | 3.5.4.16 | COBRAProtein57 [JDM1_RS13425] | -
DNTPPA: Dihydroneopterin triphosphate pyrophosphatase | 2-Amino-4-hydroxy-6-(erythro-1,2,3-trihydroxypropyl)dihydropteridine triphosphate + H2O => Dihydroneopterin monophosphate + Diphosphate | cytosol | 3.6.1.67 | COBRAProtein236 [JDM1_RS13290] | -
DNMPPA: Dihydroneopterin monophosphate dephosphorylase | Dihydroneopterin monophosphate + H2O => 2-Amino-4-hydroxy-6-(D-erythro-1,2,3-trihydroxypropyl)-7,8-dihydropteridine + H+ + Phosphate | cytosol | 3.6.1.- | - | -
DHNPA: dihydroneopterin aldolase | 2-Amino-4-hydroxy-6-(D-erythro-1,2,3-trihydroxypropyl)-7,8-dihydropteridine => 2-Amino-4-hydroxy-6-hydroxymethyl-7,8-dihydropteridine + Glycolaldehyde | cytosol | 4.1.2.25 | COBRAProtein227 [JDM1_RS13310] or COBRAProtein226 [JDM1_RS03580] | -
HPPK: 2-amino-4-hydroxy-6-hydroxymethyldihydropteridine diphosphokinase | 2-Amino-4-hydroxy-6-hydroxymethyl-7,8-dihydropteridine + ATP => 2-Amino-4-hydroxy-6-hydroxymethyl-7,8-dihydropteridine diphosphate + AMP + H+ | cytosol | 2.7.6.3 | COBRAProtein394 [JDM1_RS13305] | -
PTHPS: 6-pyruvoyltetrahydropterin synthase | 2-Amino-4-hydroxy-6-(erythro-1,2,3-trihydroxypropyl)dihydropteridine triphosphate => 6-Pyruvoyl-5,6,7,8-tetrahydropterin + Inorganic triphosphate | cytosol | 4.2.3.12 | COBRAProtein633 [JDM1_RS00310] | -
AKP1: 2 Amino 4 hydroxy 6 erythro 1 2 3 trihydroxypropyl dihydropteridine triphosphate phosphohydrolase alkaline optimum | 2-Amino-4-hydroxy-6-(erythro-1,2,3-trihydroxypropyl)dihydropteridine triphosphate + 3 H2O => 2-Amino-4-hydroxy-6-(D-erythro-1,2,3-trihydroxypropyl)-7,8-dihydropteridine + 2 H+ + 3 Phosphate | cytosol | 3.1.3.1 | COBRAProtein524 [JDM1_RS09580] | -
FTHFCL: 5-formyltetrahydrofolate cyclo-ligase | 5-Formyltetrahydrofolate + ATP => ADP + 5,10-Methenyltetrahydrofolate + Phosphate | cytosol | 6.3.3.2 | COBRAProtein279 [JDM1_RS06640] | -
E4PD: erythrose-4-phosphate dehydrogenase | D-Erythrose 4-phosphate + H2O + NAD+ => 4-Phospho-D-erythronate + 2 H+ + NADH | cytosol | 1.2.1.72 | COBRAProtein305 [JDM1_RS03275] | -
E4TPD: erythronate-4-phosphate dehydrogenase | 4-Phospho-D-erythronate + NAD+ => H+ + NADH + 2-Oxo-3-hydroxy-4-phosphobutanoate | cytosol | 1.1.1.290 | - | -
GTPCI: GTP cyclohydrolase I | GTP + H2O => 2-Amino-4-hydroxy-6-(erythro-1,2,3-trihydroxypropyl)dihydropteridine triphosphate + Formate + H+ | cytosol | 3.5.4.16 | COBRAProtein374 [JDM1_RS13300] | -
GTPCII: GTP cyclohydrolase II | GTP + 3 H2O => 2 5 Diamino 6 hydroxy 4 5 phosphoribosylamino pyrimidine + Formate + 2 H+ + Diphosphate | cytosol | 3.5.4.25 | COBRAProtein211 [JDM1_RS06075] | -
DHPPDA: diaminohydroxyphosphoribosylaminopyrimidine deaminase | 2 5 Diamino 6 hydroxy 4 5 phosphoribosylamino pyrimidine + H2O + H+ => 5-Amino-6-(5'-phosphoribosylamino)uracil + Ammonium | cytosol | 3.5.4.26 | COBRAProtein375 [JDM1_RS06065] | -
APRAUR: 5 amino 6 5 phosphoribosylamino uracil reductase | 5-Amino-6-(5'-phosphoribosylamino)uracil + H+ + NADPH => 5-Amino-6-(5'-phosphoribitylamino)uracil + NADP+ | cytosol | 1.1.1.193 | COBRAProtein375 [JDM1_RS06065] | -
PMDPHT: pyrimidine phosphatase | 5-Amino-6-(5'-phosphoribitylamino)uracil + H2O => 4-(1-D-Ribitylamino)-5-aminouracil + Phosphate | cytosol | 3.1.3.- | COBRAProtein597 [JDM1_RS01680] | -
HETZK: hydroxyethylthiazole kinase | 4-Methyl-5-(2-hydroxyethyl)-thiazole + ATP => 4-Methyl-5-(2-phosphoethyl)-thiazole + ADP + H+ | cytosol | 2.7.1.50 | COBRAProtein383 [JDM1_RS00550] | -
NADK: NAD kinase | ATP + NAD+ => ADP + H+ + NADP+ | cytosol | 2.7.1.23 | COBRAProtein502 [JDM1_RS09250] | -
NADN: NAD nucleosidase | H2O + NAD+ => ADPribose + H+ + Nicotinamide | cytosol | 3.2.2.5 | - | -
NNAM: nicotinamidase | H2O + Nicotinamide <=> Nicotinate + Ammonium | cytosol | 3.5.1.19 | - | -
NAPRT: NAPRTase | H+ + Nicotinate + 5-Phospho-alpha-D-ribose 1-diphosphate => Nicotinate D-ribonucleotide + Diphosphate | cytosol | 2.4.2.11 | COBRAProtein507 [JDM1_RS11185] or COBRAProtein506 [JDM1_RS02305] | -
NNAT: nicotinate-nucleotide adenylyltransferase | ATP + H+ + Nicotinate D-ribonucleotide => Deamino-NAD+ + Diphosphate | cytosol | 2.7.7.18 | COBRAProtein510 [JDM1_RS06485] | -
NADS1: NAD synthase (nh4) | ATP + Deamino-NAD+ + Ammonium => AMP + H+ + NAD+ + Diphosphate | cytosol | 6.3.1.5 | COBRAProtein505 [JDM1_RS02310] | -
NADS2: NAD synthase (glutamine-hydrolysing) | ATP + Deamino-NAD+ + L-Glutamine + H2O => AMP + L-Glutamate + H+ + NAD+ + Diphosphate | cytosol | 6.3.5.1 | COBRAProtein505 [JDM1_RS02310] | -
NAMNPP: nicotinic acid mononucleotide pyrophosphorylase | ATP + H2O + Nicotinate + 5-Phospho-alpha-D-ribose 1-diphosphate => ADP + Nicotinate D-ribonucleotide + Phosphate + Diphosphate | cytosol | 2.4.2.11 | COBRAProtein507 [JDM1_RS11185] or COBRAProtein506 [JDM1_RS02305] | -
NADPHQR: NAD(P)H dehydrogenase (quinone) | H+ + Menaquinone 7 + NADPH <=> fs_mqn3 + Menaquinol 7 + NADP+ | cytosol | 1.6.5.2 | COBRAProtein504 [JDM1_RS13015] or COBRAProtein503 [JDM1_RS08065] | -
PNTK: pantothenate kinase | ATP + (R)-Pantothenate => D-4-Phosphopantothenate + ADP + H+ | cytosol | 2.7.1.33 | COBRAProtein602 [JDM1_RS03795] | -
PPNCL: phosphopantothenate-cysteine ligase | D-4-Phosphopantothenate + CTP + L-Cysteine => N-((R)-4-Phosphopantothenoyl)-L-cysteine + CDP + H+ + Phosphate | cytosol | 6.3.2.5 | COBRAProtein604 [JDM1_RS06835] | -
PPCDC: phosphopantothenoylcysteine decarboxylase | N-((R)-4-Phosphopantothenoyl)-L-cysteine + H+ => CO2 + Pantetheine 4-phosphate | cytosol | 4.1.1.36 | COBRAProtein604 [JDM1_RS06835] | -
PTPAT: pantetheine-phosphate adenylyltransferase | ATP + H+ + Pantetheine 4-phosphate <=> Dephospho-CoA + Diphosphate | cytosol | 2.7.7.3 | COBRAProtein634 [JDM1_RS08910] | -
DPCOAK: dephospho-CoA kinase | ATP + Dephospho-CoA => ADP + CoA + H+ | cytosol | 2.7.1.24 | COBRAProtein237 [JDM1_RS06395] | -
PPNCL3: (R)-4'-Phosphopantothenate:L-cysteine ligase | D-4-Phosphopantothenate + ATP + L-Cysteine => N-((R)-4-Phosphopantothenoyl)-L-cysteine + AMP + H+ + Diphosphate | cytosol | 6.3.2.5 | COBRAProtein604 [JDM1_RS06835] | -
TMDPK: thiamine diphosphokinase | ATP + Thiamin => AMP + H+ + Thiamine diphosphate | cytosol | 2.7.6.2 | COBRAProtein707 [JDM1_RS06875] | -
NMNt: NMN permease | nmn => NMN | cytosol | - | COBRAProtein758 [JDM1_RS02280] or COBRAProtein757 [JDM1_RS01125] | -
NMNAT: ATP nicotinamide nucleotide adenylyltransferase | ATP + H+ + NMN => NAD+ + Diphosphate | cytosol | 2.7.7.1 | COBRAProtein510 [JDM1_RS06485] | -
RNMK: ATP N ribosylnicotinamide 5 phosphotransferase | ATP + N_Ribosylnicotinamide <=> ADP + H+ + NMN | cytosol | 2.7.1.22 | COBRAProtein273 [JDM1_RS08455] | -
R07461: [enzyme]-S-sulfanyl-L-cysteine:adenylyl-[sulfur-carrier protein] sulfurtransferase | Adenylyl-[sulfur-carrier protein] + [2Fe-2S] iron-sulfur cluster <=> Thiocarboxy-[sulfur-carrier protein] | cytosol | 2.8.1.4 | COBRAProtein495 [JDM1_RS09805] | -
GTP89H: GTP 8 9 hydrolase | GTP + H2O + H+ => Formamidopyrimidine nucleoside triphosphate | cytosol | 3.5.4.29 | COBRAProtein57 [JDM1_RS13425] | -
ASCBPTSTr: protein-Npi-phosphohistidine-sugar phosphotransferase | ascb-L + Phosphoenolpyruvate => L-ascorbate-6-phosphate + Pyruvate | cytosol | 2.7.1.69 | COBRAProtein796 [JDM1_RS14220] | -
OGMEACPS: 3-Oxo-glutaryl-[ACP] methyl ester synthase | H+ + Malonyl acyl carrier protein + Malonyl-CoA methyl ester => CO2 + CoA + 3-Oxo-glutaryl-[acyl-carrier protein] methyl ester | cytosol | 1.1.1.100 | COBRAProtein15 [JDM1_RS07090] | -
OGMEACPR: 3-Oxo-glutaryl-[ACP] methyl ester reductase | H+ + NADPH + 3-Oxo-glutaryl-[acyl-carrier protein] methyl ester => 3-Hydroxyglutaryl-[acyl-carrier protein] methyl ester + NADP+ | cytosol | 1.1.1.100 | COBRAProtein13 [JDM1_RS07085] or COBRAProtein14 [JDM1_RS11155] | -
OGMEACPD: 3-Oxo-glutaryl-[ACP] methyl ester dehydratase | 3-Hydroxyglutaryl-[acyl-carrier protein] methyl ester => Enoylglutaryl-[acyl-carrier protein] methyl ester + H2O | cytosol | 4.2.1.59 | COBRAProtein4 [JDM1_RS07065] | -
EGMEACPR: Enoylglutaryl-[ACP] methyl ester reductase | Enoylglutaryl-[acyl-carrier protein] methyl ester + H+ + NADH => Glutaryl-[acyl-carrier protein] methyl ester + NAD+ | cytosol | 1.3.1.9 | COBRAProtein517 [JDM1_RS03790] | -
OPMEACPS: 3-Oxo-pimeloyl-[ACP] methyl ester synthase | Glutaryl-[acyl-carrier protein] methyl ester + H+ + Malonyl acyl carrier protein => acyl carrier protein + CO2 + 3-Oxo-pimeloyl-[acyl-carrier protein] methyl ester | cytosol | 2.3.1.41 | COBRAProtein15 [JDM1_RS07090] | -
ACPpds: acyl carrier protein phosphodiesterase | acyl carrier protein + H2O => apoprotein + H+ + Pantetheine 4-phosphate | cytosol | 3.1.4.14 | COBRAProtein48 [JDM1_RS02070] or COBRAProtein49 [JDM1_RS07125] | - Closed in the default model.
ACPS: acyl-carrier protein synthase | apoprotein + CoA => acyl carrier protein + H+ + Adenosine 3,5-bisphosphate | cytosol | 2.7.8.7 | (COBRAProtein50 [JDM1_RS06905] and COBRAProtein48 [JDM1_RS02070]) or (COBRAProtein51 [JDM1_RS07075] and COBRAProtein48 [JDM1_RS02070]) | -
OPMEACPR: 3-Oxo-pimeloyl-[ACP] methyl ester reductase | H+ + NADPH + 3-Oxo-pimeloyl-[acyl-carrier protein] methyl ester => 3-Hydroxypimeloyl-[acyl-carrier protein] methyl ester + NADP+ | cytosol | 1.1.1.100 | COBRAProtein13 [JDM1_RS07085] or COBRAProtein14 [JDM1_RS11155] | -
OPMEACPD: 3-Oxo-pimeloyl-[ACP] methyl ester dehydratase | 3-Hydroxypimeloyl-[acyl-carrier protein] methyl ester => Enoylpimeloyl-[acyl-carrier protein] methyl ester + H2O | cytosol | 4.2.1.59 | COBRAProtein4 [JDM1_RS07065] | -
EPMEACPR: Enoylpimeloyl-[ACP] methyl ester reductase | Enoylpimeloyl-[acyl-carrier protein] methyl ester + H+ + NADH => NAD+ + Pimeloyl-[acyl-carrier protein] methyl ester | cytosol | 1.3.1.9 | COBRAProtein517 [JDM1_RS03790] | -
MTHPTGHM: 5-methyltetrahydropteroyltriglutamate-homocysteine S-methyltransferase | 5-Methyltetrahydropteroyltri-L-glutamate + L-Homocysteine => L-Methionine + Tetrahydropteroyltri-L-glutamate | cytosol | 2.1.1.14 | COBRAProtein499 [JDM1_RS05835] | -
HYPOE: hypothetical enzyme | H2O + Pyridoxamine 5-phosphate => Phosphate + Pyridoxamine | cytosol | 3.1.3.74 | - | -
PYDAMK: pyridoxal kinase (Pyridoxamine) | ATP + Pyridoxamine => ADP + H+ + Pyridoxamine 5-phosphate | cytosol | 2.7.1.35 | COBRAProtein639 [JDM1_RS03600] | -
PYAM5PO: pyridoxamine 5'-phosphate oxidase | H2O + O2 + Pyridoxamine 5-phosphate => Hydrogen peroxide + Ammonium + Pyridoxal 5-phosphate | cytosol | 1.4.3.5 | COBRAProtein844 [JDM1_RS00465] | -
PYDXPP: Pyridoxal 5-phosphate phosphatase | H2O + H+ + Pyridoxal 5-phosphate => Phosphate + Pyridoxal | cytosol | 3.1.3.74 | - | -
PYDXK: pyridoxal kinase (Pyridoxal) | ATP + Pyridoxal => ADP + 2 H+ + Pyridoxal 5-phosphate | cytosol | 2.7.1.35 | COBRAProtein639 [JDM1_RS03600] | -